Vigabatrin
Meriones unguiculatus, Comparative Toxicogenomics Database, MeSH D020888

Vigabatrin results in increased expression of mRNA:
- P2RX2, P2RX4 (PMID 12941474)
- NPY (PMID 16194568)

Vigabatrin results in increased expression of protein:
- P2RX2, P2RX4 (PMID 12941474)
- NPY (PMID 16194568)
